One subsystem of iCBG21FR (BioModels MODEL2102050001), a genome-scale metabolic model of Corynebacterium glutamicum ATCC 13032: 38 reactions and 29 genes.

reaction | equation | compartment | EC | gene rule | PMID
Carbamoyl-phosphate synthase (glutamine-hydrolysing) | 2 ATP + Bicarbonate + H2O + L-Glutamine -> L-Glutamate + Carbamoyl phosphate + Phosphate + 2 H+ + 2 ADP | cytosol | 6.3.5.5 | lcl_NC_006958_1_prot_WP_003862217_1_1564 or lcl_NC_006958_1_prot_WP_011014478_1_1565 | -
Aspartate carbamoyltransferase | Carbamoyl phosphate + L-Aspartate -> N-Carbamoyl-L-aspartate + H+ + Phosphate | cytosol | 2.1.3.2 | lcl_NC_006958_1_prot_WP_003862210_1_1567 | -
Dihydroorotase | H2O + (S)-Dihydroorotate <-> N-Carbamoyl-L-aspartate + H+ | cytosol | 3.5.2.3 | lcl_NC_006958_1_prot_WP_011014479_1_1566 | -
Cytosine deaminase | H2O + H+ + Cytosine -> Uracil + Ammonium | cytosol | 3.5.4.1 | lcl_NC_006958_1_prot_WP_003855650_1_228 or lcl_NC_006958_1_prot_WP_011013369_1_77 | -
Uracil phosphoribosyltransferase | Uracil + 5-Phospho-alpha-D-ribose 1-diphosphate -> UMP + Diphosphate | cytosol | 2.4.2.9 | lcl_NC_006958_1_prot_WP_003858289_1_661 or lcl_NC_006958_1_prot_WP_003862208_1_1568 | -
UMP kinase | ATP + UMP <-> UDP + ADP | cytosol | 2.7.4.14, 2.7.4.22, 2.7.4.4 | lcl_NC_006958_1_prot_WP_003863776_1_1387 or lcl_NC_006958_1_prot_WP_006284182_1_1921 | -
Cytidylate kinase (CMP) | ATP + CMP <-> ADP + CDP | cytosol | 2.7.4.14, 2.7.4.25 | lcl_NC_006958_1_prot_WP_003863776_1_1387 | -
Nucleoside-diphosphate kinase (ATP:CDP) | ATP + CDP <-> ADP + CTP | cytosol | 2.7.4.6 | lcl_NC_006958_1_prot_WP_003859294_1_2253 | -
DCTP deaminase | H2O + CTP + H+ -> Ammonium + UTP | cytosol | 3.5.4.13 | lcl_NC_006958_1_prot_WP_003853460_1_2721 | -
CTP synthase  NH3 | UTP + ATP + Ammonium -> ADP + CTP + 2 H+ + Phosphate | cytosol | 6.3.4.2 | lcl_NC_006958_1_prot_WP_003856281_1_1377 | -
CTP synthase (glutamine) | ATP + UTP + L-Glutamine + H2O -> L-Glutamate + CTP + 2 H+ + Phosphate + ADP | cytosol | 6.3.4.2 | lcl_NC_006958_1_prot_WP_003856281_1_1377 | -
Nucleoside-diphosphate kinase (ATP:UDP) | ATP + UDP <-> UTP + ADP | cytosol | 2.7.4.6 | lcl_NC_006958_1_prot_WP_003859294_1_2253 | -
Ribonucleoside-diphosphate reductase (CDP) | CDP + Reduced thioredoxin -> DCDP + Oxidized thioredoxin + H2O | cytosol | 1.17.4.1 | lcl_NC_006958_1_prot_WP_003861174_1_2844 or lcl_NC_006958_1_prot_WP_042383447_1_2409 or (lcl_NC_006958_1_prot_WP_011015189_1_2404 and lcl_NC_006958_1_prot_WP_042383447_1_2409) | -
Cytidylate kinase (dCMP) | ATP + DCMP <-> DCDP + ADP | cytosol | 2.7.4.14, 2.7.4.25, 2.7.4.13 | lcl_NC_006958_1_prot_WP_003863776_1_1387 | -
Nucleoside-diphosphate kinase (ATP:dCDP) | DCDP + ATP <-> DCTP + ADP | cytosol | 2.7.4.6 | lcl_NC_006958_1_prot_WP_003859294_1_2253 | -
DCTP deaminase | DCTP + H2O + H+ -> Ammonium + DUTP | cytosol | 3.5.4.13 | lcl_NC_006958_1_prot_WP_003853460_1_2721 or lcl_NC_006958_1_prot_WP_011014024_1_953 | -
DUTP diphosphatase | DUTP + H2O -> DUMP + H+ + Diphosphate | cytosol | 3.6.1.23, 3.6.1.9, 3.6.1.- | lcl_NC_006958_1_prot_WP_011014016_1_943 or lcl_NC_006958_1_prot_WP_011014744_1_1804 | -
Thymidylate synthase | DUMP + 5,10-Methylenetetrahydrofolate -> 7,8-Dihydrofolate + DTMP | cytosol | 2.1.1.45 | lcl_NC_006958_1_prot_WP_003862391_1_820 or lcl_NC_006958_1_prot_WP_011014793_1_1870 or lcl_NC_006958_1_prot_WP_011015590_1_2913 | -
DTMP kinase | ATP + DTMP <-> ADP + DTDP | cytosol | 2.7.4.9, 2.7.4.13, 2.7.4.12 | lcl_NC_006958_1_prot_WP_003858194_1_728 | -
Nucleoside-diphosphate kinase (ATP:dTDP) | DTDP + ATP <-> DTTP + ADP | cytosol | 2.7.4.6 | lcl_NC_006958_1_prot_WP_003859294_1_2253 | -
Nucleoside-diphosphate kinase (ATP:dUDP) | ATP + DUDP <-> ADP + DUTP | cytosol | 2.7.4.6 | lcl_NC_006958_1_prot_WP_003859294_1_2253 | -
Ribonucleoside-diphosphate reductase (CDP) (glutaredoxin) | Glutaredoxin (reduced) + CDP -> DCDP + H2O + Glutaredoxin (oxidized) | cytosol | - | lcl_NC_006958_1_prot_WP_042383447_1_2409 or (lcl_NC_006958_1_prot_WP_011015189_1_2404 and lcl_NC_006958_1_prot_WP_042383447_1_2409) | -
DHORD3 | (S)-Dihydroorotate + Menaquinone 6 <-> Orotate + Menaquinol 6 | cytosol | 1.3.3.1 | lcl_NC_006958_1_prot_WP_011014420_1_1478 | -
Orotate phosphoribosyltransferase | Diphosphate + Orotidine 5'-phosphate <-> 5-Phospho-alpha-D-ribose 1-diphosphate + Orotate | cytosol | 2.4.2.10 | lcl_NC_006958_1_prot_WP_003862850_1_2647 | -
Dihydroorotic acid (menaquinone-8) | Menaquinone 8 + (S)-Dihydroorotate -> Menaquinol 8 + Orotate | cytosol | - | lcl_NC_006958_1_prot_WP_011014420_1_1478 | -
Nucleoside-diphosphate kinase (ATP:GDP) | GDP + ATP <-> GTP + ADP | cytosol | 2.7.4.6 | lcl_NC_006958_1_prot_WP_003859294_1_2253 | -
Nucleoside diphosphate kinase  ATPIDP | ATP + IDP -> ITP + ADP | cytosol | 2.7.4.6 | lcl_NC_006958_1_prot_WP_003859294_1_2253 | -
Nicotinate D-ribonucleotide synthase (ATP) | ATP + Nicotinate D-ribonucleoside -> Nicotinate D-ribonucleotide + H+ + ADP | cytosol | 2.7.1.173 | lcl_NC_006958_1_prot_WP_011013325_1_23 | -
Nicotinamide ribonucleotide phosphohydrolase | H2O + NMN -> N Ribosylnicotinamide + Phosphate | cytosol | 3.1.3.5, 3.1.3.- | lcl_NC_006958_1_prot_WP_011013325_1_23 | -
5'-nucleotidase (UMP) | UMP + H2O -> Uridine + Phosphate | periplasm | 3.1.3.5 | lcl_NC_006958_1_prot_WP_011013569_1_324 | -
Orotidine-5'-phosphate decarboxylase | H+ + Orotidine 5'-phosphate -> CO2 + UMP | cytosol | 4.1.1.23 | lcl_NC_006958_1_prot_WP_011014477_1_1563 | -
Pyruvate carboxylase | Pyruvate + ATP + Bicarbonate -> Phosphate + Oxaloacetate + H+ + ADP | cytosol | 6.4.1.1 | lcl_NC_006958_1_prot_WP_011013816_1_666 or lcl_NC_006958_1_prot_WP_011014744_1_1804 | -
Ribonucleoside-diphosphate reductase (ADP) (glutaredoxin) | Glutaredoxin (reduced) + ADP -> DADP + H2O + Glutaredoxin (oxidized) | cytosol | - | lcl_NC_006958_1_prot_WP_042383447_1_2409 or (lcl_NC_006958_1_prot_WP_011015189_1_2404 and lcl_NC_006958_1_prot_WP_042383447_1_2409) | -
Nucleoside-diphosphate kinase (ATP:dADP) | ATP + DADP <-> DATP + ADP | cytosol | 2.7.4.6 | lcl_NC_006958_1_prot_WP_003859294_1_2253 | -
Ribonucleoside-diphosphate reductase (GDP) | GDP + Reduced thioredoxin -> Oxidized thioredoxin + DGDP + H2O | cytosol | 1.17.4.1 | lcl_NC_006958_1_prot_WP_003861174_1_2844 or (lcl_NC_006958_1_prot_WP_011015189_1_2404 and lcl_NC_006958_1_prot_WP_042383447_1_2409) | -
Nucleoside-diphosphate kinase (ATP:dGDP) | ATP + DGDP <-> DGTP + ADP | cytosol | 2.7.4.6 | lcl_NC_006958_1_prot_WP_003859294_1_2253 | -
Ribonucleoside-diphosphate reductase (GDP) (glutaredoxin) | GDP + Glutaredoxin (reduced) -> H2O + Glutaredoxin (oxidized) + DGDP | cytosol | - | lcl_NC_006958_1_prot_WP_042383447_1_2409 or (lcl_NC_006958_1_prot_WP_011015189_1_2404 and lcl_NC_006958_1_prot_WP_042383447_1_2409) | -
Ribonucleoside-diphosphate reductase (UDP) (glutaredoxin) | Glutaredoxin (reduced) + UDP -> H2O + Glutaredoxin (oxidized) + DUDP | cytosol | - | lcl_NC_006958_1_prot_WP_042383447_1_2409 or (lcl_NC_006958_1_prot_WP_011015189_1_2404 and lcl_NC_006958_1_prot_WP_042383447_1_2409) | -

Subsystem: G cgb00240